Organism: Homo sapiens

Receptors in cell-cell communication lists:
1. NR3C1 (Glucocorticoid receptor): listed by CellPhoneDB v5; Signaling by Steroids; ligand-receptor
2. NR3C2 (Mineralocorticoid receptor): listed by CellPhoneDB v5; Signaling by Steroids; ligand-receptor

Ligand: AldosteroneCorticosterone (made or released through CYP11B2)